Organism: Mus musculus (Mouse)

Member: Sterol 26-hydroxylase, mitochondrial, gene Cyp27a1, UniProt Q9DBG1, EC 1.14.15.15
  5beta-cholestane-3alpha,7alpha,12alpha-triol + 6 reduced [adrenodoxin] + 3 O2 + 5 H(+) => (25R)-3alpha,7alpha,12alpha-trihydroxy-5beta-cholestan-26-oate + 6 oxidized [adrenodoxin] + 4 H2O [RHEA:34631]
  cholestanol + 2 reduced [adrenodoxin] + O2 + 2 H(+) => (25R)-26-hydroxycholestanol + 2 oxidized [adrenodoxin] + H2O [RHEA:53812]
  (25R)-3beta-hydroxycholest-5-en-7-one-26-al + 2 reduced [adrenodoxin] + O2 + H(+) => (25R)-3beta-hydroxycholest-5-en-7-one-26-oate + 2 oxidized [adrenodoxin] + H2O [RHEA:47380]
  (25R)-3beta,26-dihydroxycholest-5-en-7-one + 2 reduced [adrenodoxin] + O2 + 2 H(+) => (25R)-3beta-hydroxycholest-5-en-7-one-26-al + 2 oxidized [adrenodoxin] + 2 H2O [RHEA:47376]
  7-oxocholesterol + 2 reduced [adrenodoxin] + O2 + 2 H(+) => (25R)-3beta,26-dihydroxycholest-5-en-7-one + 2 oxidized [adrenodoxin] + H2O [RHEA:47344] PMID:30340023
  calciol + 2 reduced [adrenodoxin] + O2 + 2 H(+) => calcidiol + 2 oxidized [adrenodoxin] + H2O [RHEA:46588]
  (25R)-5beta-cholestane-3alpha,7alpha,12alpha,26-tetrol + 2 reduced [adrenodoxin] + O2 + 2 H(+) => (25R)-3alpha,7alpha,12alpha-trihydroxy-5beta-cholestan-26-al + 2 oxidized [adrenodoxin] + 2 H2O [RHEA:40231]
  2 reduced [adrenodoxin] + cholesterol + O2 + 2 H(+) => (25R)-cholest-5-ene-3beta,26-diol + 2 oxidized [adrenodoxin] + H2O [RHEA:46400]
  (25R)-3beta,4beta-dihydroxycholest-5-en-26-al + 2 reduced [adrenodoxin] + O2 + H(+) => (25R)-3beta,4beta-dihydroxycholest-5-en-26-oate + 2 oxidized [adrenodoxin] + H2O [RHEA:46436]
  (25R)-4beta,26-dihydroxycholesterol + 2 reduced [adrenodoxin] + O2 + 2 H(+) => (25R)-3beta,4beta-dihydroxycholest-5-en-26-al + 2 oxidized [adrenodoxin] + 2 H2O [RHEA:46432]
  4beta-hydroxycholesterol + 2 reduced [adrenodoxin] + O2 + 2 H(+) => (25R)-4beta,26-dihydroxycholesterol + 2 oxidized [adrenodoxin] + H2O [RHEA:46428]
  (25R)-3beta-hydroxy-5-cholesten-26-al + 2 reduced [adrenodoxin] + O2 + H(+) => (25R)-3beta-hydroxy-5-cholestenoate + 2 oxidized [adrenodoxin] + H2O [RHEA:45236]
  (25R)-cholest-5-ene-3beta,26-diol + 2 reduced [adrenodoxin] + O2 + 2 H(+) => (25R)-3beta-hydroxy-5-cholesten-26-al + 2 oxidized [adrenodoxin] + 2 H2O [RHEA:46092]
  (25R)-3alpha,7alpha,12alpha-trihydroxy-5beta-cholestan-26-al + 2 reduced [adrenodoxin] + O2 + H(+) => (25R)-3alpha,7alpha,12alpha-trihydroxy-5beta-cholestan-26-oate + 2 oxidized [adrenodoxin] + H2O [RHEA:34627]
  5beta-cholestane-3alpha,7alpha,12alpha-triol + 2 reduced [adrenodoxin] + O2 + 2 H(+) => (25R)-5beta-cholestane-3alpha,7alpha,12alpha,26-tetrol + 2 oxidized [adrenodoxin] + H2O [RHEA:14373]
  Cofactors: heme
  Location: Mitochondrion inner membrane; Peripheral membrane protein
  Function: Cytochrome P450 monooxygenase that catalyzes regio- and stereospecific hydroxylation of cholesterol and its derivatives (PubMed:30340023). Hydroxylates (with R stereochemistry) the terminal methyl group of cholesterol side-chain in a three step reaction to yield at first a C26 alcohol, then a C26 aldehyde and finally a C26 acid (By similarity). Regulates cholesterol homeostasis by catalyzing the conversion of excess cholesterol to bile acids via both the 'neutral' (classic) and the 'acid' (alternative) pathways (By similarity). May also regulate cholesterol homeostasis via generation of active oxysterols, which act as ligands for NR1H2 and NR1H3 nuclear receptors, modulating the transcription of genes involved in lipid metabolism (By similarity). Catalyzes the conversion of 7-ketocholesterol (7-oxocholesterol) into 7-keto,27-hydroxycholesterol, a precursor of 7-keto,27-hydroxycholesterol, an active oxysterol that activates smoothened (SMO) and the smoothened signaling pathway (PubMed:30340023). Plays a role in cholestanol metabolism in the cerebellum (PubMed:28190002). Similarly to cholesterol, hydroxylates cholestanol and may facilitate sterol diffusion through the blood-brain barrier to the systemic circulation for further degradation (By similarity). Also hydroxylates retinal 7-ketocholesterol, a noxious oxysterol with pro-inflammatory and pro-apoptotic effects, and may play a role in its elimination from the retinal pigment epithelium (By similarity). May play a redundant role in vitamin D biosynthesis (By similarity). Catalyzes 25-hydroxylation of vitamin D3 that is required for its conversion to a functionally active form (By similarity).
  Evidence for the pathway: by similarity

Pathway: cholecalciferol biosynthesis (hormone biosynthesis) in Mus musculus (Mouse).
